Ensemble of G Protein-Coupled Receptor Active States
Ensemble of G Protein-Coupled Receptor Active States. P.S.-H. Park. Curr Med Chem. ;19(8):1146-1154. PMC3311957, F3

(A), In a two-state view of GPCR activity, where the receptor displays only a single active state, the decision of which G protein to couple to or whether to choose a G protein-independent pathway via arrestin binding must be determined by the number of receptor molecules that achieve the active state (i.e., strength of signal). (B), In a conformational substate view, since a single receptor can adopt several different active conformational substates (depicted by different colored receptors), the decision of which G protein to couple to or whether to choose a G protein-independent pathway via arrestin binding can be determined by which conformational substate is attained.

Possible Homo sapiens genes, matched automatically to the figure's text: GNAI3, GNAI2, GNAQ, GNAT1, GNAT2, GNA15, GNAL, GNAO1, GNAI1, GNA12, GNAZ, GNAS, GNA13, GNA11, GNAT3, GNA14
